Drug: Potassium L-aspartate (JAN)
KEGG drug D04948
Also called: Potassium aspartate; L-Aspartate potassium; Aspara K (TN)

Properties:
  Formula: C4H6NO4. K
  Exact mass: 170.9934
  Mol weight: 171.19

Efficacy:
  Supplement (potassium)

Class:
  Gastrointestinal agent
  DG02017  Potassium

Classification:
  Therapeutic category of drugs in Japan > 3  Agents affecting metabolism > 32  Nutrients, tonics > 322  Mineral preparations > 3229  Others
  Classification of Japanese OTC drugs > Nourishing tonics and health supplements > 43 Vitamin containing supplements
  Classification of Japanese OTC drugs > Agents for ophthalmologic use > 62 General eye drops
  Risk category of Japanese OTC drugs > Third-class OTC drugs > Inorganic and organic chemicals > L-Aspartic acid
  Drug groups > Gastrointestinal agent > DG02017  Potassium

Comment:
  Component of Aspara (TN)
  Therapeutic category: 3229
  Product: D04948<JP>
  Product (mixture): D04114<JP> D04952<JP>

Cross-references:
  CAS: 1115-63-5
  PubChem: 47206694
  LigandBox: D04948
  NIKKAJI: J207.939I J252.973D
